MNXR201328: reaction in the MetaNetX namespace

Reaction: succinyl-CoA (MNXM1104774) + (2-aminophenyl)succinate (MNXM1375926) = 2-(2-aminophenyl)succinyl-CoA (MNXM1375928) + succinate (MNXM25)
Mass and charge balanced.

The same reaction in each source database:
- Rhea 69783: (2-aminophenyl)succinate + succinyl-CoA = 2-(2-aminophenyl)succinyl-CoA + succinate
